MNXR172012: reaction in the MetaNetX namespace

Reaction: a long-chain fatty acyl-[ACP] + AMP = holo-[ACP] + a long-chain fatty acyl-AMP
Not balanced or not checked.

The same reaction in each source database:
- Rhea 63632: a long-chain fatty acyl-AMP + holo-[ACP] = a long-chain fatty acyl-[ACP] + AMP + H(+)
